Organism: Gallus gallus (Chicken)

Member: Deoxyhypusine hydroxylase, gene DOHH, UniProt Q5ZIP3, EC 1.14.99.29
  [eIF5A protein]-deoxyhypusine + AH2 + O2 = [eIF5A protein]-hypusine + A + H2O [RHEA:14101]
  Cofactors: Fe(2+)
  Function: Catalyzes the hydroxylation of the N(6)-(4-aminobutyl)-L-lysine intermediate produced by deoxyhypusine synthase/DHPS on a critical lysine of the eukaryotic translation initiation factor 5A/eIF-5A. This is the second step of the post-translational modification of that lysine into an unusual amino acid residue named hypusine. Hypusination is unique to mature eIF-5A factor and is essential for its function.
  Evidence for the pathway: by similarity

Pathway: eIF5A hypusination (protein modification) in Gallus gallus (Chicken).
